A biochemical reaction

## Equation
(2R,3S)-2-Alkyl-3-hydroxyalkanoate + ATP <=> cis-3-Alkyl-4-alkyloxetan-2-one + AMP + Diphosphate

## Compounds
ATP (C00002, C10H16N5O13P3)
Diphosphate (C00013, H4P2O7)
AMP (C00020, C10H14N5O7P)
(2R,3S)-2-Alkyl-3-hydroxyalkanoate (C21645)
cis-3-Alkyl-4-alkyloxetan-2-one (C21657, C3H2O2R2)

This reaction is (2R,3S)-2-alkyl-3-hydroxyalkanoate ligase (beta-lactone,AMP-forming).
KEGG reaction R11775

## Enzymes
olefin beta-lactone synthetase (EC 6.1.3.1)

## Cross-references
RHEA: 23063
